A KEGG ortholog group

## Pathways
* Biofilm formation - Escherichia coli (map02026)

## Functional classification
* Enzymes > 2. Transferases > 2.7  Transferring phosphorus-containing groups > 2.7.7  Nucleotidyltransferases > 2.7.7.65  this ortholog

This ortholog is diguanylate cyclase.
KEGG ortholog K21088
Symbol: ydaM
EC: 2.7.7.65

## Genes in model organisms
* Escherichia coli K-12 MG1655: dgcM

## Cross-references
* COG: COG2199 COG2202
* GO: 0052621

## References
* Lindenberg S et al. The EAL domain protein YciR acts as a trigger enzyme in a c-di-GMP signalling cascade in E. coli biofilm control. EMBO J 32:2001-14 (2013) doi:10.1038/emboj.2013.120
